Ortholog: transcription initiation factor TFIID subunit 2
KEGG ortholog K03128
Symbol: TAF2

Pathways:
* Basal transcription factors (map03022)

Diseases:
* Autosomal recessive intellectual developmental disorder (H00768)

Functional classification:
* KEGG Orthology (KO) > Brite Hierarchies > Protein families: metabolism > Peptidases and inhibitors
* KEGG Orthology (KO) > Brite Hierarchies > Protein families: genetic information processing > Transcription machinery
* KEGG Orthology (KO) > Brite Hierarchies > Protein families: genetic information processing > Chromosome and associated proteins
* Peptidases and inhibitors > Metallo peptidases > Family M1
* Transcription machinery > Eukaryotic type > RNA polymerase II system > Basal transcription factors > TFIID
* Transcription machinery > Eukaryotic type > RNA polymerase II system > Coactivators > SAGA/TFTC/STAGA complex
* Chromosome and associated proteins > Eukaryotic type > Histone modification proteins > HAT complexes > TFTC complex

Genes in model organisms:
* Homo sapiens (human): TAF2
* Mus musculus (house mouse): Taf2
* Drosophila melanogaster (fruit fly): Taf2
* Caenorhabditis elegans (nematode): taf-2
* Saccharomyces cerevisiae (budding yeast): TAF2
* Arabidopsis thaliana (thale cress): TAF2
* Rattus norvegicus (rat): Taf2
* Danio rerio (zebrafish): taf2
* Schizosaccharomyces pombe (fission yeast): taf2
* Oryza sativa japonica (Japanese rice): 4347029

Cross-references:
* GO: 0016251

References:
* Sanders SL et al. Molecular characterization of Saccharomyces cerevisiae TFIID. Mol Cell Biol 22:6000-13 (2002) doi:10.1128/MCB.22.16.6000-6013.2002
* Kaufmann J et al. CIF150, a human cofactor for transcription factor IID-dependent initiator function. Mol Cell Biol 18:233-9 (1998) PMID:9418870
